Protein: ABCC8 (ATP binding cassette subfamily C member 8)
Species: Cricetulus griseus
Database: PhosphoSitePlus regulatory sites
Protein type: Membrane protein, integral; Membrane protein, multi-pass; Transporter; Transporter, ABC family
UniProt: Q09427

Modified sites with a known effect (1):
- S1447 phosphorylation: LDPEKKCsDSTLWEA | domain ABC_tran | function: activity, induced | note: channel closure | PMID 12198249
